Sarma2012 - Interaction topologies of MAPK cascade (M1_K1_USEQ) (BioModels MODEL1204280001)

Publication: PMID 22748295

Sarma2012 - Interaction topologies of MAPK cascade (M1_K1_USEQ)
The paper presents the various interaction topologies between the kinases and phosphatases of MAPK cascade. They are represented as M1, M2, M3 and M4. The kinases of the cascades are MKKK, MKK and MK, and Phos1, Phos2 and Phos3 are phosphatases of the system. All three kinases in a M1 type network have specific phosphatases Phos1, Phos2 and Phos3 for the dephosphorylation process. In a M2 type system, kinases MKKK and MKK are dephosphorylated by Phos1 and MK is dephosphorylated by Phos2. The architecture of system like M3 is such that MKKK gets dephosphorylated by Phos1, whereas Phos2 dephosphorylates both MKK and MK. Finally, the MAPK cascade exhibiting more complex design of interaction such as M4 is such that MKKK and MKK are dephosphorylated by Phos1 whereas MKK and MK are dephosphorylated by Phos2. In addition, as it is plausible that the kinases can sequester their respective phosphatases by binding to them, this is considered in the design of the systems (PSEQ-sequestrated system; USEQ-Unsequestrated system). The robustness of different interaction designs of the systems is checked, considering both MichaelisMenten type kinetics (K1) and elementary mass action kinetics (K2). In the living systems, the MAPK cascade transmit both short and long duration signals where short duration signals trigger proliferation and long duration signals trigger cell differentiation. These signal variants are considered to interpret the systems behaviour. It is also tested how the robustness and signal response behaviour of K2 models are affected when K2 assumes quasi steady state (QSS). The combinations of the above variants resulted in 40 models (MODEL1204280001-40). All these 40 models are available from BioModels Database .
Models that correspond to type M4 with mass-action kinetics K2, in four condition 1) USEQ [ MODEL1204280020 - M4_K2_USEQ], 2) PSEQ [ MODEL1204280024 - M4_K2_PSEQ], 3) QSS_USEQ [ MODEL1204280036 - M4_K2_QSS_USEQ] and 4) QSS_PSEQ [ MODEL1204280040 - M4_K2_QSS_PSEQ] are available from the curated branch. The remaining 36 models can be accessed from the non-curated branch.
This model [ MODEL1204280001 - M1_K1_USEQ] correspond to type M1 with MichaelisMenton type kinetics K1, in USEQ (Unsequestrated ) condition. This model can accessed from the non-curated branch of BioModels Database .
This model is described in the article:
Different designs of kinase-phosphatase interactions and phosphatase sequestration shapes the robustness and signal flow in the MAPK cascade.
Sarma U, Ghosh I.
BMC Syst Biol. 2012 Jul 2;6(1):82.
Abstract:
ABSTRACT:
BACKGROUND: The three layer mitogen activated protein kinase (MAPK) signaling cascade exhibits different designs of interactions between its kinases and phosphatases. While the sequential interactions between the three kinases of the cascade are tightly preserved, the phosphatases of the cascade, such as MKP3 and PP2A, exhibit relatively diverse interactions with their substrate kinases. Additionally, the kinases of the MAPK cascade can also sequester their phosphatases. Thus, each topologically distinct interaction design of kinases and phosphatases could exhibit unique signal processing characteristics, and the presence of phosphatase sequestration may lead to further fine tuning of the propagated signal. RESULTS:
We have built four models of the MAPK cascade, each model with identical kinase-kinase interactions but unique kinases-phosphatases interactions. Our simulations unravelled that MAPK cascade's robustness to external perturbations is a function of nature of interaction between its kinases and phosphatases. The cascade's output robustness was enhanced when phosphatases were sequestrated by their target kinases. We uncovered a novel implicit/hidden negative feedback loop from the phosphatase MKP3 to its upstream kinase Raf-1, in a cascade resembling the B cell MAPK cascade. Notably, strength of the feedback loop was reciprocal to the strength of phosphatases' sequestration and stronger sequestration abolished the feedback loop completely. An experimental method to verify the presence of the feedback loop is also proposed. We further showed, when the models were activated by transient signal, memory (total time taken by the cascade output to reach its unstimulated level after removal of signal) of a cascade was determined by the specific designs of interaction among its kinases and phosphatases. CONCLUSIONS:
Differences in interaction designs among the kinases and phosphatases can differentially shape the robustness and signal response behaviour of the MAPK cascade and phosphatase sequestration dramatically enhances the robustness to perturbations in each of the cascade. An implicit negative feedback loop was uncovered from our analysis and we found that strength of the negative feedback loop is reciprocally related to the strength of phosphatase sequestration. Duration of output phosphorylation in response to a transient signal was also found to be determined by the individual cascade's kinase-phosphatase interaction design.

Compartments: compartment (size 1)

Species
- MKKK: symbol species_1; initial 300
- MKKK_P: symbol species_2; initial 0
- MKK: symbol species_3; initial 1200
- MKK_P: symbol species_4; initial 0
- MKK_PP: symbol species_5; initial 0
- MK: symbol species_6; initial 1200
- MK_P: symbol species_7; initial 0
- MK_PP: symbol species_8; initial 0
- P1: symbol species_9; initial 100
- P2: symbol species_10; initial 100
- P3: symbol species_11; initial 200
- Sig: symbol species_12; initial 10

Reactions
1. 1: MKKK => MKKK_P
   modifiers: Sig (raises the rate), MKKK
   rate = compartment_1 * function_1(species_1, parameter_1, k1, species_12)
   with k1 = 0.2
2. 2: MKKK_P => MKKK
   modifiers: P1 (raises the rate), MKKK, MKKK_P
   rate = compartment_1 * function_2(species_2, parameter_2, k2, species_9, species_1, parameter_3)
   with k2 = 0.01
3. 4: MKK_P => MKK_PP
   modifiers: MKKK_P (raises the rate), MKK (lowers the rate), MKK_P
   rate = compartment_1 * function_4(k4, species_2, species_4, parameter_7, species_3, parameter_6)
   with k4 = 0.1
4. 5: MKK_PP => MKK_P
   modifiers: MKK_P, MKK, P2 (raises the rate), MKK_PP
   rate = compartment_1 * function_5(k5, species_5, parameter_8, species_4, species_3, species_10, parameter_9, parameter_4)
   with k5 = 0.1
5. 6: MKK_P => MKK
   modifiers: MKK_PP (lowers the rate), MKK, P2 (raises the rate), MKK_P
   rate = compartment_1 * function_6(k6, species_4, parameter_9, species_5, species_3, species_10, parameter_8, parameter_4)
   with k6 = 0.1
6. 7: MK => MK_P
   modifiers: MKK_PP (raises the rate), MK_P, MK
   rate = compartment_1 * function_7(k7, species_5, species_6, parameter_10, species_7, parameter_11)
   with k7 = 0.1
7. 8: MK_P => MK_PP
   modifiers: MKK_PP (raises the rate), MK (lowers the rate), MK_P
   rate = compartment_1 * function_8(k7, species_5, species_7, parameter_11, species_6, parameter_10)
   with k7 = 0.1
8. 9: MK_PP => MK_P
   modifiers: MK_P, MK (lowers the rate), P3 (raises the rate), MK_PP
   rate = compartment_1 * function_9(k9, species_8, parameter_12, species_7, species_6, species_11, parameter_13, parameter_5)
   with k9 = 0.1
9. 10: MK_P => MK
   modifiers: MK_PP, MK, P3 (raises the rate), MK_P
   rate = compartment_1 * function_10(k10, species_7, parameter_13, species_8, species_6, species_11, parameter_12, parameter_5)
   with k10 = 0.1
10. 3: MKK => MKK_P
   modifiers: MKKK_P (raises the rate), MKK_P, MKK
   rate = compartment_1 * function_3(k3, species_2, species_3, parameter_6, species_4, parameter_7)
   with k3 = 0.1

Functions
- function_10(k10, MK_P, K10, MK_PP, MK, P3, K9, Kse3) = k10 * P3 * MK_P / K10 / (1 + MK / K9 + MK_P / K10 + MK_PP / Kse3)
- function_1(MKKK, K1, k1, Sig) = k1 * Sig * MKKK / (K1 + MKKK)
- function_2(MKKK_P, K2, k2, P1, MKKK, Kse1) = k2 * P1 * MKKK_P / K2 / (1 + MKKK_P / K2 + MKKK / Kse1)
- function_3(k3, MKKK_P, MKK, K3, MKK_P, K4) = k3 * MKKK_P * MKK / K3 / (1 + MKK / K3 + MKK_P / K4)
- function_4(k4, MKKK_P, MKK_P, K4, MKK, K3) = k4 * MKKK_P * MKK_P / K4 / (1 + MKK / K3 + MKK_P / K4)
- function_5(k5, MKK_PP, K5, MKK_P, MKK, P2, K6, Kse2) = k5 * P2 * MKK_PP / K5 / (1 + MKK_PP / K5 + MKK_P / K6 + MKK / Kse2)
- function_6(k6, MKK_P, K6, MKK_PP, MKK, P2, K5, Kse2) = k6 * P2 * MKK_P / K6 / (1 + MKK_PP / K5 + MKK_P / K6 + MKK / Kse2)
- function_7(k7, MKK_PP, MK, K7, MK_P, K8) = k7 * MKK_PP * MK / K7 / (1 + MK / K7 + MK_P / K8)
- function_8(k7, MKK_PP, MK_P, K8, MK, K7) = k7 * MKK_PP * MK_P / K8 / (1 + MK / K7 + MK_P / K8)
- function_9(k9, MK_PP, K9, MK_P, MK, P3, K10, Kse3) = k9 * P3 * MK_PP / K9 / (1 + MK / K9 + MK_P / K10 + MK_PP / Kse3)

Parameters
parameter_1 (K1) = 30; parameter_2 (K2) = 30; parameter_3 (Kse1) = 3e+51; parameter_4 (Kse2) = 3e+51; parameter_5 (Kse3) = 3e+51; parameter_6 (K3) = 30; parameter_7 (K4) = 30; parameter_8 (K5) = 30; parameter_9 (K6) = 30; parameter_10 (K7) = 30; parameter_11 (K8) = 30; parameter_12 (K9) = 30
parameter_13 (K10) = 30